A lipid-related gene of Arabidopsis thaliana (LIPID MAPS Proteome Database).

EC Number: 3.1.1.-
Similarity: Belongs to the 'GDSL' lipolytic enzyme family. {ECO:0000305}.
Subcellular Location: Secreted {ECO:0000305}.
BioCyc pathways: triacylglycerol degradation
GO function: hydrolase activity, acting on ester bonds (IEA)
GO process: lipid catabolic process (IEA)
GO component: extracellular region (IEA)
Domains: Lipase, GDSL

The entry described above is AT2G30310, GDSL esterase/lipase (Arabidopsis thaliana).